CHPT1
Organism: Homo sapiens
Identifier: Q8WUD6
Protein name: Cholinephosphotransferase 1

Regulation collected from pathway and interaction resources:
1. ESR1 (Estrogen receptor) regulates transcription of CHPT1 [HOCOMOCO, HTRIdb, PAZAR, DoRothEA confidence C; PMID 18414489]

Intercellular roles and location: cell surface, extracellular, intracellular, transmembrane